LIPA (Homo sapiens): relations recorded in Recon X
These relations were computed from reaction records, so a cited paper may support only one of the underlying steps.

LIPA catalyses a step that follows the step catalysed by LCAT [PMID 11435418, 11966470].
LIPA catalyses a step that precedes the step catalysed by LCAT [PMID 11435418, 11966470]; SLC27A4 [PMID 9, 2009, 10518211, 12856180, 20086080].
LIPA controls consumption of cholesteryl ester [PMID 1718995, 8112342, 8146180, 9705237, 25699256].
LIPA controls production of cholesterol.